MNXR170172: reaction in the MetaNetX namespace

Reaction: reduced [NADPH--hemoprotein reductase] (MNXM1090405) + thromboxane A2 (MNXM1445) + O2 (MNXM735438) = oxidized [NADPH--hemoprotein reductase] (MNXM1090406) + 18-hydroxy-thromboxane A2 (MNXM745377) + H2O (WATER)
Not balanced or not checked.
Compounds:
- reduced [NADPH--hemoprotein reductase] (MNXM1090405; rheaG:11964)
- thromboxane A2 (MNXM1445; chebi:57445), C20H31O5, charge -1, SMILES CCCCC[C@H](O)/C=C/[C@H]1O[C@H]2C[C@H](O2)[C@@H]1C/C=C\CCCC(=O)[O-]
- O2 (MNXM735438; chebi:15379), O2, charge 0, SMILES O=O
- oxidized [NADPH--hemoprotein reductase] (MNXM1090406; rheaG:11965)
- 18-hydroxy-thromboxane A2 (MNXM745377; chebi:137989), C20H31O6, charge -1, SMILES CCC(O)CC[C@H](O)/C=C/[C@H]1O[C@H]2C[C@H](O2)[C@@H]1C/C=C\CCCC(=O)[O-]
- H2O (WATER; mnx:WATER), H2O, charge 0, SMILES [H]O[H]

The same reaction in each source database:
- Rhea 53940: thromboxane A2 + reduced [NADPH--hemoprotein reductase] + O2 = 18-hydroxy-thromboxane A2 + oxidized [NADPH--hemoprotein reductase] + H2O + H(+)
